HES4: pathway-derived functional interactions
Reactome functional interaction network. Organism: Homo sapiens.

- HES4 is acted on by [catalysis] MAML1, NOTCH1, NOTCH3.
- HES4 is acted on by [expression control] E2F1, E2F6, JUND, MAX, ZBTB7A.
- HES4 is inhibited by (-) [inhibition] CIR1, NCOR2.